Ethanol (part 13 of 16)
Mus musculus, Comparative Toxicogenomics Database, MeSH D000431

- timosaponin B-II inhibits the reaction [[Ethanol affects cholesterol metabolic process] which results in increased abundance of Cholesterol], in Liver (PMID 39862944)
- Ethanol results in decreased chondrocyte differentiation, in Chondrocytes, Cell Line, Tumor (PMID 40403335)
- Ethanol affects circadian rhythm (PMID 32437693)
- [Ethanol co-treated with Dietary Fats] results in decreased cognition, in Brain (PMID 35863473)
- [Ethanol co-treated with lipopolysaccharide, E coli O55-B5] results in decreased cognition (PMID 33516661)
- Ethanol promotes the reaction [Galactose results in decreased cognition] (PMID 33516661)
- Ethanol promotes the reaction [lipopolysaccharide, E coli O55-B5 results in decreased cognition] (PMID 33516661)
- [Dietary Fats co-treated with Cholesterol, Dietary co-treated with Dietary Sucrose co-treated with Fructose co-treated with Ethanol] results in increased collagen fibril organization, in Hepatocytes (PMID 37271273)
- Ethanol results in increased collagen fibril organization, in Hepatocytes (PMID 37271273)
- CHRNA5 protein affects the reaction [Ethanol results in increased conditioned place preference] (PMID 29944862)
- Ethanol results in increased conditioned place preference (PMID 29944862)
- Ethanol affects copper ion homeostasis, in Liver (PMID 26858005)
- Ethanol affects copper ion homeostasis, in Plasma (PMID 26858005)
- Ethanol affects the reaction [Fructose affects copper ion homeostasis], in Plasma (PMID 26858005)
- Fructose affects the reaction [Ethanol affects copper ion homeostasis], in Plasma (PMID 26858005)
- Fructose inhibits the reaction [Ethanol affects copper ion homeostasis], in Liver (PMID 26858005)
- 5-aminoisoquinolinone inhibits the reaction [Ethanol results in increased cysteine-type endopeptidase activity], in Liver (PMID 27984176)
- Ethanol results in increased cysteine-type endopeptidase activity, in Liver (PMID 27984176)
- N-(oxo-5,6-dihydrophenanthridin-2-yl)-N,N-dimethylacetamide hydrochloride inhibits the reaction [Ethanol results in increased cysteine-type endopeptidase activity], in Liver (PMID 27984176)
- PARP1 protein affects the reaction [Ethanol results in increased cysteine-type endopeptidase activity], in Liver (PMID 27984176)
- 5-aminoisoquinolinone inhibits the reaction [Ethanol results in decreased cytochrome-c oxidase activity], in Liver, Mitochondria (PMID 27984176)
- Ethanol results in decreased cytochrome-c oxidase activity, in Liver, Mitochondria (PMID 27984176)
- N-(oxo-5,6-dihydrophenanthridin-2-yl)-N,N-dimethylacetamide hydrochloride inhibits the reaction [Ethanol results in decreased cytochrome-c oxidase activity], in Liver, Mitochondria (PMID 27984176)
- PARP1 protein affects the reaction [Ethanol results in decreased cytochrome-c oxidase activity], in Liver, Mitochondria (PMID 27984176)
- Ethanol results in decreased dentate gyrus development, in Hippocampus (PMID 23544149)
- Berberine inhibits the reaction [Ethanol results in increased detection of oxidative stress], in Liver (PMID 25455889)
- Chlormethiazole inhibits the reaction [Ethanol results in increased detection of oxidative stress], in Liver (PMID 24892905, 25162931)
- Ethanol results in increased detection of oxidative stress, in Liver (PMID 20067348, 24892905, 25162931)
- Ethanol results in increased detection of oxidative stress, in Hepatocytes, Cell Line, Transformed (PMID 39862944)
- Ethanol results in increased detection of oxidative stress, in Serum (PMID 39862944)
- [Ethanol results in increased detection of oxidative stress] which results in decreased abundance of Glutathione, in Liver (PMID 39862944)
- [Ethanol results in increased detection of oxidative stress] which results in decreased abundance of Glutathione, in Serum (PMID 39862944)
- [Ethanol results in increased detection of oxidative stress] which results in decreased abundance of Glutathione, in Hepatocytes, Cell Line, Transformed (PMID 39862944)
- [Ethanol results in increased detection of oxidative stress] which results in increased abundance of Malondialdehyde, in Liver (PMID 39862944)
- [Ethanol results in increased detection of oxidative stress] which results in increased abundance of Malondialdehyde, in Serum (PMID 39862944)
- [Ethanol results in increased detection of oxidative stress] which results in increased abundance of Malondialdehyde, in Hepatocytes, Cell Line, Transformed (PMID 39862944)
- [Ethanol results in increased detection of oxidative stress] which results in increased abundance of Reactive Oxygen Species, in Liver (PMID 39862944)
- [Ethanol results in increased detection of oxidative stress] which results in increased abundance of Reactive Oxygen Species, in Hepatocytes, Cell Line, Transformed (PMID 39862944)
- [ethylene dichloride co-treated with Ethanol] results in increased detection of oxidative stress, in Liver (PMID 37150348)
- [[ethylene dichloride co-treated with Ethanol] results in increased detection of oxidative stress] which results in increased abundance of Malondialdehyde, in Liver (PMID 37150348)
- Silymarin inhibits the reaction [[Ethanol results in increased detection of oxidative stress] which results in decreased abundance of Glutathione], in Liver (PMID 39862944)
- Silymarin inhibits the reaction [[Ethanol results in increased detection of oxidative stress] which results in decreased abundance of Glutathione], in Serum (PMID 39862944)
- Silymarin inhibits the reaction [[Ethanol results in increased detection of oxidative stress] which results in increased abundance of Malondialdehyde], in Liver (PMID 39862944)
- Silymarin inhibits the reaction [[Ethanol results in increased detection of oxidative stress] which results in increased abundance of Malondialdehyde], in Serum (PMID 39862944)
- Silymarin inhibits the reaction [[Ethanol results in increased detection of oxidative stress] which results in increased abundance of Reactive Oxygen Species], in Liver (PMID 39862944)
- theaflavine gallate inhibits the reaction [Ethanol results in increased detection of oxidative stress], in Hepatocytes, Cell Line, Transformed (PMID 39862944)
- timosaponin B-II inhibits the reaction [Ethanol results in increased detection of oxidative stress], in Hepatocytes, Cell Line, Transformed (PMID 39862944)
- timosaponin B-II inhibits the reaction [[Ethanol results in increased detection of oxidative stress] which results in decreased abundance of Glutathione], in Liver (PMID 39862944)
- timosaponin B-II inhibits the reaction [[Ethanol results in increased detection of oxidative stress] which results in decreased abundance of Glutathione], in Serum (PMID 39862944)
- timosaponin B-II inhibits the reaction [[Ethanol results in increased detection of oxidative stress] which results in decreased abundance of Glutathione], in Hepatocytes, Cell Line, Transformed (PMID 39862944)
- timosaponin B-II inhibits the reaction [[Ethanol results in increased detection of oxidative stress] which results in increased abundance of Malondialdehyde], in Liver (PMID 39862944)
- timosaponin B-II inhibits the reaction [[Ethanol results in increased detection of oxidative stress] which results in increased abundance of Malondialdehyde], in Serum (PMID 39862944)
- timosaponin B-II inhibits the reaction [[Ethanol results in increased detection of oxidative stress] which results in increased abundance of Malondialdehyde], in Hepatocytes, Cell Line, Transformed (PMID 39862944)
- timosaponin B-II inhibits the reaction [[Ethanol results in increased detection of oxidative stress] which results in increased abundance of Reactive Oxygen Species], in Liver (PMID 39862944)
- timosaponin B-II inhibits the reaction [[Ethanol results in increased detection of oxidative stress] which results in increased abundance of Reactive Oxygen Species], in Hepatocytes, Cell Line, Transformed (PMID 39862944)
- Vitamin E inhibits the reaction [Ethanol results in increased detection of oxidative stress], in Liver (PMID 20067348)
- Ethanol results in decreased DNA methylation involved in embryo development, in Hippocampus, Neurons (PMID 23544149)
- Ethanol promotes the reaction [[[manganese chloride results in increased abundance of Manganese] which affects dopamine metabolic process] which results in decreased abundance of Dopamine], in Brain (PMID 34590183)
- Ethanol affects ear development, in Embryo, Mammalian, Ear (PMID 19091803)
- Folic Acid inhibits the reaction [Ethanol affects ear development], in Embryo, Mammalian, Ear (PMID 19091803)
- Ethanol affects embryo development, in Embryo, Mammalian (PMID 19091803)
- Ethanol affects embryo development, in Embryo, Mammalian, Branchial Region (PMID 19091803)
- Ethanol affects embryo development, in Embryo, Mammalian, Heart (PMID 19091803)
- Ethanol affects embryo development, in Embryo, Mammalian, Neural Tube (PMID 19091803)
- Ethanol affects embryo development, in Embryo, Mammalian, Mesencephalon (PMID 19091803)
- Ethanol affects embryo development, in Embryo, Mammalian, Prosencephalon (PMID 19091803)
- Ethanol affects embryo development, in Embryo, Mammalian, Rhombencephalon (PMID 19091803)
- Ethanol affects embryo development, in Embryo, Mammalian, Eye (PMID 19091803)
- Ethanol affects embryo development, in Embryo, Mammalian, Ear (PMID 19091803)
- Ethanol affects embryo development, in Embryo, Mammalian, Nose (PMID 19091803)
- Ethanol affects embryo development, in Embryo, Mammalian, Forelimb (PMID 19091803)
- Ethanol affects embryo development, in Embryo, Mammalian, Hindlimb (PMID 19091803)
- Folic Acid inhibits the reaction [Ethanol affects embryo development], in Embryo, Mammalian, Heart (PMID 19091803)
- Folic Acid inhibits the reaction [Ethanol affects embryo development], in Embryo, Mammalian, Neural Tube (PMID 19091803)
- Folic Acid inhibits the reaction [Ethanol affects embryo development], in Embryo, Mammalian, Rhombencephalon (PMID 19091803)
- Folic Acid inhibits the reaction [Ethanol affects embryo development], in Embryo, Mammalian, Mesencephalon (PMID 19091803)
- Folic Acid inhibits the reaction [Ethanol affects embryo development], in Embryo, Mammalian, Prosencephalon (PMID 19091803)
- Folic Acid inhibits the reaction [Ethanol affects embryo development], in Embryo, Mammalian, Eye (PMID 19091803)
- Folic Acid inhibits the reaction [Ethanol affects embryo development], in Embryo, Mammalian, Ear (PMID 19091803)
- Folic Acid inhibits the reaction [Ethanol affects embryo development], in Embryo, Mammalian, Branchial Region (PMID 19091803)
- Folic Acid inhibits the reaction [Ethanol affects embryo development], in Embryo, Mammalian, Forelimb (PMID 19091803)
- Folic Acid inhibits the reaction [Ethanol affects embryo development], in Embryo, Mammalian, Hindlimb (PMID 19091803)
- CAT gene mutant form promotes the reaction [Ethanol results in decreased embryonic body morphogenesis], in Embryo, Mammalian, Torso (PMID 26074427)
- [CAT protein binds to Polyethylene Glycols] inhibits the reaction [CAT gene mutant form promotes the reaction [Ethanol results in decreased embryonic body morphogenesis]], in Embryo, Mammalian, Torso (PMID 26074427)
- Ethanol results in decreased embryonic body morphogenesis, in Embryo, Mammalian, Torso (PMID 26074427)
- diallyl disulfide inhibits the reaction [[Ethanol results in decreased intestinal epithelial structure maintenance] which results in increased epithelial fluid transport], in Intestine, Small, Intestinal Mucosa (PMID 35526736)
- diallyl disulfide inhibits the reaction [[[Ethanol results in decreased intestinal epithelial structure maintenance] which results in increased epithelial fluid transport] which results in increased transport of Lipopolysaccharides], in Intestine, Small, Intestinal Mucosa (PMID 35526736)
- [Ethanol results in decreased intestinal epithelial structure maintenance] which results in increased epithelial fluid transport, in Intestine, Small, Intestinal Mucosa (PMID 35526736)
- [[Ethanol results in decreased intestinal epithelial structure maintenance] which results in increased epithelial fluid transport] which results in increased transport of Lipopolysaccharides, in Intestine, Small, Intestinal Mucosa (PMID 35526736)
- [perfluorooctane sulfonic acid results in increased ethanol catabolic process] which results in increased metabolism of Ethanol, in Blood (PMID 40347464)
- Ethanol deficiency results in increased exploration behavior (PMID 27126842)
- Ethanol results in decreased exploration behavior (PMID 30143782)
- Roscovitine inhibits the reaction [Ethanol results in decreased exploration behavior] (PMID 30143782)
- Ethanol affects eye development, in Fetus, Eye (PMID 31690747)
- Ethanol promotes the reaction [3-(2-hydroxy-4-(1,1-dimethylheptyl)phenyl)-4-(3-hydroxypropyl)cyclohexanol affects eye development], in Fetus, Eye (PMID 31690747)
- Ethanol promotes the reaction [Dronabinol affects eye development], in Fetus, Eye (PMID 31690747)
- Ethanol promotes the reaction [HU 211 affects eye development], in Fetus, Eye (PMID 31690747)
- Ethanol results in decreased fat pad development, in Epididymis, Adipose Tissue (PMID 29317476)
- Ethanol results in increased fatty acid biosynthetic process, in Liver (PMID 29630881)
- zopolrestat inhibits the reaction [Ethanol results in increased fatty acid biosynthetic process], in Liver (PMID 29630881)
- Ethanol affects fatty acid elongation, unsaturated fatty acid, in Liver (PMID 24498295)
- Polyphenols inhibits the reaction [Ethanol affects fatty acid elongation, unsaturated fatty acid], in Liver (PMID 24498295)
- Ethanol affects feeding behavior (PMID 34864093)
- ferrostatin-1 inhibits the reaction [Ethanol affects feeding behavior] (PMID 34864093)
- Ethanol results in increased ferroptosis, in Liver (PMID 33017621)
- [Ethanol co-treated with Fructose] results in decreased ferroxidase activity, in Plasma (PMID 26858005)
- Ethanol results in decreased ferroxidase activity, in Plasma (PMID 26858005)
- Ethanol inhibits the reaction [BMP2 protein results in increased filopodium assembly], in Myoblasts, Cell Line (PMID 34687774)
- Ethanol affects forebrain development, in Embryo, Mammalian, Prosencephalon (PMID 19091803)
- Folic Acid inhibits the reaction [Ethanol affects forebrain development], in Embryo, Mammalian, Prosencephalon (PMID 19091803)
- Ethanol results in increased galactose metabolic process, in Liver (PMID 29630881)
- zopolrestat inhibits the reaction [Ethanol results in increased galactose metabolic process], in Liver (PMID 29630881)
- Ethanol results in decreased gluconeogenesis, in Plasma (PMID 26858005)
- Fructose inhibits the reaction [Ethanol results in decreased gluconeogenesis], in Plasma (PMID 26858005)
- Dimethyl Fumarate inhibits the reaction [Ethanol affects glucose homeostasis], in Blood (PMID 30248482)
- Ethanol affects glucose homeostasis, in Blood (PMID 30248482)
- NFE2L2 protein affects the reaction [Ethanol affects glucose homeostasis], in Blood (PMID 30248482)
- [NFE2L2 protein affects the susceptibility to Ethanol] which affects glucose homeostasis, in Blood (PMID 30248482)
- 1-pentyl-3-(1-naphthoyl)indole promotes the reaction [[Ethanol affects glutamate metabolic process] which results in decreased abundance of Glutamic Acid], in Cerebellum, Extracellular Matrix (PMID 33068620)
- Ethanol affects glutamate metabolic process, in Cerebellum, Extracellular Matrix (PMID 33068620)
- [Ethanol affects glutamate metabolic process] which results in decreased abundance of Glutamic Acid, in Cerebellum, Extracellular Matrix (PMID 33068620)
- [Ethanol affects motor behavior] which affects glutamate metabolic process, in Cerebellum, Extracellular Space (PMID 33068620)
- [[Ethanol affects motor behavior] which affects glutamate metabolic process] which results in decreased abundance of Glutamic Acid, in Cerebellum, Extracellular Space (PMID 33068620)
- 1,3,5,6-tetrahydroxyxanthone inhibits the reaction [Ethanol results in decreased glutathione biosynthetic process], in Stomach (PMID 27545833)
- baicalein inhibits the reaction [[Ethanol co-treated with Hydrochloric Acid] results in decreased glutathione biosynthetic process], in Gastric Mucosa (PMID 27780710)
- Berberine inhibits the reaction [Ethanol results in decreased glutathione biosynthetic process], in Liver, Mitochondria (PMID 25455889)
- boldine inhibits the reaction [[[Ethanol co-treated with Hydrochloric Acid] affects glutathione biosynthetic process] which results in decreased abundance of Glutathione], in Stomach (PMID 32531310)
- Carbenoxolone inhibits the reaction [[[Ethanol co-treated with Hydrochloric Acid] affects glutathione biosynthetic process] which results in decreased abundance of Glutathione], in Stomach (PMID 32531310)
- Chlormethiazole inhibits the reaction [Ethanol results in decreased glutathione biosynthetic process], in Liver (PMID 25162931)
- dihydromyricetin inhibits the reaction [Ethanol results in decreased glutathione biosynthetic process], in Liver (PMID 28419832)
- [Ethanol co-treated with Hydrochloric Acid] affects glutathione biosynthetic process, in Stomach (PMID 32531310)
- [[Ethanol co-treated with Hydrochloric Acid] affects glutathione biosynthetic process] which results in decreased abundance of Glutathione, in Stomach (PMID 32531310)
- [Ethanol co-treated with Hydrochloric Acid] results in decreased glutathione biosynthetic process, in Gastric Mucosa (PMID 27780710)
- Ethanol results in decreased glutathione biosynthetic process, in Liver (PMID 23994557, 25162931, 28419832)
- Ethanol results in decreased glutathione biosynthetic process, in Liver, Mitochondria (PMID 25455889)
- Ethanol results in decreased glutathione biosynthetic process, in Stomach (PMID 27545833)
- Ethanol results in decreased glutathione biosynthetic process, in Hepatocytes, Cells, Cultured (PMID 16540368)
- Fomepizole inhibits the reaction [Ethanol results in decreased glutathione biosynthetic process], in Hepatocytes, Cells, Cultured (PMID 16540368)
- Omeprazole inhibits the reaction [[Ethanol co-treated with Hydrochloric Acid] results in decreased glutathione biosynthetic process], in Gastric Mucosa (PMID 27780710)
- Plant Extracts inhibits the reaction [Ethanol results in decreased glutathione biosynthetic process], in Liver (PMID 28797650)
- Silymarin inhibits the reaction [Ethanol results in decreased glutathione biosynthetic process], in Liver (PMID 28797650)
- tricarbonyldichlororuthenium (II) dimer inhibits the reaction [Ethanol results in decreased glutathione biosynthetic process], in Liver (PMID 23994557)
- Vitamin E inhibits the reaction [Ethanol results in decreased glutathione biosynthetic process], in Hepatocytes, Cells, Cultured (PMID 16540368)
- Carbenoxolone inhibits the reaction [[Ethanol co-treated with Hydrochloric Acid] results in increased glutathione metabolic process], in Gastric Mucosa (PMID 32006539)
- Carbenoxolone inhibits the reaction [[[Ethanol co-treated with Hydrochloric Acid] results in increased glutathione metabolic process] which results in decreased abundance of Glutathione], in Gastric Mucosa (PMID 32006539)
- CCN1 protein inhibits the reaction [pterostilbene inhibits the reaction [Ethanol results in increased glutathione metabolic process]], in Liver, Hepatocytes (PMID 34405320)
- CCN1 protein inhibits the reaction [pterostilbene inhibits the reaction [[Ethanol results in increased glutathione metabolic process] which results in increased oxidation of Glutathione]], in Liver, Hepatocytes (PMID 34405320)
- diallyl disulfide inhibits the reaction [Ethanol results in increased glutathione metabolic process], in Liver (PMID 35526736)
- diallyl disulfide inhibits the reaction [[Ethanol results in increased glutathione metabolic process] which results in decreased abundance of Glutathione], in Liver (PMID 35526736)
- diallyl disulfide inhibits the reaction [[Ethanol results in increased glutathione metabolic process] which results in increased abundance of Glutathione Disulfide], in Liver (PMID 35526736)
- Ethanol affects glutathione metabolic process, in Liver (PMID 33017621, 34192554, 39988212)
- [Ethanol affects glutathione metabolic process] which results in decreased abundance of Glutathione, in Hepatocytes, Cells, Cultured (PMID 27198676)
- [Ethanol affects glutathione metabolic process] which results in decreased abundance of Glutathione, in Liver (PMID 34192554, 39988212)
- [Ethanol affects glutathione metabolic process] which results in increased abundance of Glutathione, in Liver (PMID 33017621)
- [Ethanol co-treated with Galactose] affects glutathione metabolic process, in Brain (PMID 33516661)
- [[Ethanol co-treated with Galactose] affects glutathione metabolic process] which results in decreased abundance of Glutathione, in Brain (PMID 33516661)
- [Ethanol co-treated with Hydrochloric Acid] results in increased glutathione metabolic process, in Gastric Mucosa (PMID 32006539)
- [[Ethanol co-treated with Hydrochloric Acid] results in increased glutathione metabolic process] which results in decreased abundance of Glutathione, in Gastric Mucosa (PMID 32006539)
- [Ethanol co-treated with Lipopolysaccharides] affects glutathione metabolic process, in Liver (PMID 37860953)
- [[Ethanol co-treated with Lipopolysaccharides] affects glutathione metabolic process] which results in decreased abundance of Glutathione, in Liver (PMID 37860953)
- [Ethanol co-treated with Lipopolysaccharides co-treated with Acetylcysteine] affects glutathione metabolic process, in Liver (PMID 37860953)
- [[Ethanol co-treated with Lipopolysaccharides co-treated with Acetylcysteine] affects glutathione metabolic process] which results in decreased abundance of Glutathione, in Liver (PMID 37860953)
- [Ethanol co-treated with Lipopolysaccharides co-treated with Silymarin] affects glutathione metabolic process, in Liver (PMID 37860953)
- [[Ethanol co-treated with Lipopolysaccharides co-treated with Silymarin] affects glutathione metabolic process] which results in decreased abundance of Glutathione, in Liver (PMID 37860953)
- Ethanol results in increased glutathione metabolic process, in Liver (PMID 35526736)
- Ethanol results in increased glutathione metabolic process, in Liver, Hepatocytes (PMID 34405320)
- [Ethanol results in increased glutathione metabolic process] which results in decreased abundance of Glutathione, in Liver (PMID 35526736)
- [Ethanol results in increased glutathione metabolic process] which results in increased abundance of Glutathione Disulfide, in Liver (PMID 35526736)
- [Ethanol results in increased glutathione metabolic process] which results in increased oxidation of Glutathione, in Liver, Hepatocytes (PMID 34405320)
- [lupeol binds to stearic acid] inhibits the reaction [[Ethanol co-treated with Hydrochloric Acid] results in increased glutathione metabolic process], in Gastric Mucosa (PMID 32006539)
- [lupeol binds to stearic acid] inhibits the reaction [[[Ethanol co-treated with Hydrochloric Acid] results in increased glutathione metabolic process] which results in decreased abundance of Glutathione], in Gastric Mucosa (PMID 32006539)
- NFATC4 protein affects the reaction [[Ethanol affects glutathione metabolic process] which results in decreased abundance of Glutathione], in Liver (PMID 34192554)
- PPARG protein affects the reaction [NFATC4 protein affects the reaction [[Ethanol affects glutathione metabolic process] which results in decreased abundance of Glutathione]], in Liver (PMID 34192554)
- pterostilbene inhibits the reaction [Ethanol results in increased glutathione metabolic process], in Liver, Hepatocytes (PMID 34405320)
- pterostilbene inhibits the reaction [[Ethanol results in increased glutathione metabolic process] which results in increased oxidation of Glutathione], in Liver, Hepatocytes (PMID 34405320)
- Zanamivir inhibits the reaction [[Ethanol affects glutathione metabolic process] which results in decreased abundance of Glutathione], in Liver (PMID 39988212)
- Ethanol results in decreased glutathione peroxidase activity, in Liver (PMID 28797650)
- Plant Extracts inhibits the reaction [Ethanol results in decreased glutathione peroxidase activity], in Liver (PMID 28797650)
- [RXRA gene mutant form results in increased susceptibility to Ethanol] which results in decreased glutathione peroxidase activity (PMID 16540368)
- Silymarin inhibits the reaction [Ethanol results in decreased glutathione peroxidase activity], in Liver (PMID 28797650)
- boldine inhibits the reaction [[Ethanol co-treated with Hydrochloric Acid] results in increased glutathione transferase activity], in Stomach (PMID 32531310)
- Carbenoxolone inhibits the reaction [[Ethanol co-treated with Hydrochloric Acid] results in increased glutathione transferase activity], in Stomach (PMID 32531310)
- [Ethanol co-treated with Hydrochloric Acid] results in increased glutathione transferase activity, in Stomach (PMID 32531310)
- [Ethanol co-treated with Lipopolysaccharides] results in decreased glutathione transferase activity, in Liver (PMID 37860953)
- Ethanol results in decreased glutathione transferase activity, in Liver (PMID 28797650)
- Ethanol results in increased glutathione transferase activity, in Liver (PMID 20067348)
- Plant Extracts inhibits the reaction [Ethanol results in decreased glutathione transferase activity], in Liver (PMID 28797650)
- [RXRA gene mutant form results in increased susceptibility to Ethanol] which results in decreased glutathione transferase activity (PMID 16540368)
- Silymarin inhibits the reaction [Ethanol results in decreased glutathione transferase activity], in Liver (PMID 28797650)
- Aminooxyacetic Acid inhibits the reaction [Dinitrophenols inhibits the reaction [[Glucose co-treated with Ethanol] results in increased glycerol-3-phosphate metabolic process]], in Liver, Hepatocytes, Cells, Cultured (PMID 31974165)
- Aminooxyacetic Acid inhibits the reaction [Dinitrophenols inhibits the reaction [[[Glucose co-treated with Ethanol] results in increased glycerol-3-phosphate metabolic process] which results in increased abundance of alpha-glycerophosphoric acid]], in Liver, Hepatocytes, Cells, Cultured (PMID 31974165)
- Aminooxyacetic Acid inhibits the reaction [Metformin inhibits the reaction [[Glucose co-treated with Ethanol] results in increased glycerol-3-phosphate metabolic process]], in Liver, Hepatocytes, Cells, Cultured (PMID 31974165)
- Aminooxyacetic Acid inhibits the reaction [Metformin inhibits the reaction [[[Glucose co-treated with Ethanol] results in increased glycerol-3-phosphate metabolic process] which results in increased abundance of alpha-glycerophosphoric acid]], in Liver, Hepatocytes, Cells, Cultured (PMID 31974165)
- Aminooxyacetic Acid promotes the reaction [[Glucose co-treated with Ethanol] results in increased glycerol-3-phosphate metabolic process], in Liver, Hepatocytes, Cells, Cultured (PMID 31974165)
- Aminooxyacetic Acid promotes the reaction [[[Glucose co-treated with Ethanol] results in increased glycerol-3-phosphate metabolic process] which results in increased abundance of alpha-glycerophosphoric acid], in Liver, Hepatocytes, Cells, Cultured (PMID 31974165)
- Dinitrophenols inhibits the reaction [[Glucose co-treated with Ethanol] results in increased glycerol-3-phosphate metabolic process], in Liver, Hepatocytes, Cells, Cultured (PMID 31974165)
- Dinitrophenols inhibits the reaction [[[Glucose co-treated with Ethanol] results in increased glycerol-3-phosphate metabolic process] which results in increased abundance of alpha-glycerophosphoric acid], in Liver, Hepatocytes, Cells, Cultured (PMID 31974165)
- [Glucose co-treated with Ethanol] results in increased glycerol-3-phosphate metabolic process, in Liver, Hepatocytes, Cells, Cultured (PMID 31974165)
- [[Glucose co-treated with Ethanol] results in increased glycerol-3-phosphate metabolic process] which results in increased abundance of alpha-glycerophosphoric acid, in Liver, Hepatocytes, Cells, Cultured (PMID 31974165)
- Metformin inhibits the reaction [[Glucose co-treated with Ethanol] results in increased glycerol-3-phosphate metabolic process], in Liver, Hepatocytes, Cells, Cultured (PMID 31974165)
- Metformin inhibits the reaction [[[Glucose co-treated with Ethanol] results in increased glycerol-3-phosphate metabolic process] which results in increased abundance of alpha-glycerophosphoric acid], in Liver, Hepatocytes, Cells, Cultured (PMID 31974165)
- Rotenone inhibits the reaction [[Glucose co-treated with Ethanol] results in increased glycerol-3-phosphate metabolic process], in Liver, Hepatocytes, Cells, Cultured (PMID 31974165)
- Rotenone inhibits the reaction [[[Glucose co-treated with Ethanol] results in increased glycerol-3-phosphate metabolic process] which results in increased abundance of alpha-glycerophosphoric acid], in Liver, Hepatocytes, Cells, Cultured (PMID 31974165)
- Cimetidine inhibits the reaction [Ethanol results in decreased glycoprotein biosynthetic process], in Gastric Mucosa (PMID 27983966)
- Drugs, Chinese Herbal inhibits the reaction [Ethanol results in decreased glycoprotein biosynthetic process], in Gastric Mucosa (PMID 27983966)
- Ethanol results in decreased glycoprotein biosynthetic process, in Gastric Mucosa (PMID 27983966)
- Ethanol deficiency results in increased grooming behavior (PMID 27126842)
- Ethanol results in decreased growth cone filopodium, in Ganglia, Spinal, Neurons, Cells, Cultured (PMID 34687774)
